MNXR195937: reaction in the MetaNetX namespace

Reaction: delphinidin 3-O-beta-D-glucoside = petunidin 3-O-beta-D-glucoside
Not balanced or not checked.
Compounds:
- delphinidin 3-O-beta-D-glucoside (MNXM1368204; chebi:144776), C21H20O12, charge 0, SMILES [O-]C1=C2C=C(O[C@@H]3O[C@H](CO)[C@@H](O)[C@H](O)[C@H]3O)C(C3=CC(O)=C(O)C(O)=C3)=[O+]C2=CC(O)=C1
- petunidin 3-O-beta-D-glucoside (MNXM1371074; chebi:193103), C22H22O12, charge 0, SMILES COC1=CC(C2=[O+]C3=C(C=C2O[C@@H]2O[C@H](CO)[C@@H](O)[C@H](O)[C@H]2O)C([O-])=CC(O)=C3)=CC(O)=C1O

The same reaction in each source database:
- KEGG R06549: Delphinidin 3-O-glucoside <=> Petunidin 3-O-glucoside
